Suppression, HNF4alpha
Key event 461, AOP-Wiki

Level of organisation: Molecular
Cell type: eukaryotic cell
Component: process signaling (GO:0023052), object hepatocyte nuclear factor 4-alpha (PR:000008654), action decreased

Part of:
- HNF4alpha suppression leading to hepatic steatosis (AOP 59, as molecular initiating event)